Organism: Polaromonas sp. JS666
Source: RegPrecise 3
Regulator type: RNA regulatory element
Size: 3 genes in 2 operons
Method: comparative genomics reconstruction; positions are relative to the first gene's start codon

Regulated operons:
Operon cytX
  Element: GTGCATCCGCTGGGA... at -171 (score 35.4)
  cytX (Bpro_2332): Predicted hydroxymethylpyrimidine transporter CytX
Operon thiC-thiO
  Element: AAAGCTTGTCGGGGT... at -182 (score 75.4)
  thiC (Bpro_0037): Thiamin biosynthesis protein ThiC
  thiO (Bpro_0038): Glycine oxidase ThiO (EC 1.4.3.19)

Regulon: TPP regulon
Biological process: Thiamine biosynthesis
Effector: Thiamine pyrophosphate
Regulator family: RF00059
Regulog: TPP - Comamonadaceae
